Pulmonary Arterial Remodeling
Organism: Homo sapiens
Source: DisGeNet, disease

Members (3):
- ACVRL1, AGT, CXCR2